Organism: Streptococcus agalactiae serotype Ia (strain ATCC 27591 / A909 / CDC SS700)

Member: Fructose-1,6-bisphosphatase class 3, gene fbp (SAK_0666), UniProt Q3K2F6, EC 3.1.3.11
  beta-D-fructose 1,6-bisphosphate + H2O = beta-D-fructose 6-phosphate + phosphate [RHEA:11064]
  Cofactors: Mn(2+)
  Evidence for the pathway: by sequence model
Member: Glucose-6-phosphate isomerase, gene pgi (SAK_0475), UniProt Q3K2Y2, EC 5.3.1.9
  alpha-D-glucose 6-phosphate = beta-D-fructose 6-phosphate [RHEA:11816]
  Location: Cytoplasm
  Evidence for the pathway: by sequence model
Member: Triosephosphate isomerase, gene tpiA (SAK_0888), UniProt Q3K1U3, EC 5.3.1.1
  D-glyceraldehyde 3-phosphate = dihydroxyacetone phosphate [RHEA:18585]
  Location: Cytoplasm
  Evidence for the pathway: by sequence model

Pathway: gluconeogenesis (carbohydrate biosynthesis) in Streptococcus agalactiae serotype Ia (strain ATCC 27591 / A909 / CDC SS700).
